Automatic matches of the figure's words to Homo sapiens gene names (unchecked): PIK3CA, PIK3CG, PIK3R3, PIK3R4, PIK3CB, PIK3CD, PIK3R5, PIK3R6, AKT2, AKT3, AKT1, MYC, BAX

Caption: Schematic representation of the proposed PI3K/Akt signaling-induced cell cycle arrest and apoptosis triggered by Fufang Yiliu Yin (FYY). By combining the network pharmacological analysis and our results, we hypothesized that FYY activates the PI3K/Akt signaling pathway and modulates the expression of P21, C-MYC, and BCL-2 family proteins, thereby inducing cell cycle arrest and apoptosis.
Paper: Anticancer Effects of Fufang Yiliu Yin Formula on Colorectal Cancer Through Modulation of the PI3K/Akt Pathway and BCL-2 Family Proteins. Bingzi Dong, et al. Front Cell Dev Biol. 2020;8:704. PMC7431655, F7
Pathway figure: Proposed PI3K/Akt signaling-induced cell cycle arrest and apoptosis triggered by Fufang Yiliu Yin (FYY)
